Gene cluster studied by experiment.
Organism: Lactococcus lactis
Genome: NC_009004.1, 428397-433134
Loci: LLMG_RS02225-LLMG_RS02245 (llmg_0437-llmg_0441)
Evidence: microarray
PMID: 28970222

Genes in order:

LLMG_RS02225, 1-327 (+): transporter, TC 4.A.3.2.4
LLMG_RS02230, 410-760 (+): transporter, TC 4.A.3.2.4
LLMG_RS02235, 854-1582 (+): transcription factor, HTH_6
LLMG_RS02240, 1875-3212 (+): transporter, TC 4.A.3.2.2
LLMG_RS02245, 3302-4738 (+): CAZyme, GH1

Name of this entry: cellobiose degradation locus of Lactococcus lactis (PUL0016).